OR4F15 (olfactory receptor, family 4, subfamily F, member 15)
Signalling relations curated in SPIKE. Organism: Homo sapiens.

- Member of: Olfactory receptors-F4 (family)